UMP biosynthesis via salvage pathway in Francisella tularensis subsp. holarctica (strain LVS)

Class: Pyrimidine metabolism

Sub-pathway: UMP from uracil
Step 1 of 1: Uracil phosphoribosyltransferase, gene upp (FTL_1520), UniProt Q2A285, EC 2.4.2.9
  UMP + diphosphate = 5-phospho-alpha-D-ribose 1-diphosphate + uracil [RHEA:13017]
  Cofactors: Mg(2+)
  Regulation: Allosterically activated by GTP.
  Function: Catalyzes the conversion of uracil and 5-phospho-alpha-D-ribose 1-diphosphate (PRPP) to UMP and diphosphate.
  Evidence for the pathway: by sequence model
